Text mining of the figure suggests these Mus musculus genes: Cdh1, ras, Rhoa

Caption: Crosstalk between RKIP and E-cadherin. RKIP inhibits the MEK/ERK signaling pathway by interrupting the interaction between Raf and MEK, stopping the progression of the signal through the pathway. Erk 2 is an inhibitor of GEF-H1, an activator of RhoA which helps in the stabilization of E-cadherin at adherens junctions. ERK signaling increases Snail production which inhibits the transcription of both RKIP and E-cadherin.
Paper: The Role of RKIP in the Regulation of EMT in the Tumor Microenvironment. Hannah Cessna, et al. Cancers (Basel). 2022 Oct;14(19):4596. PMC9559516, F4
Pathway figure: RKIP in the Regulation of EMT in the Tumor Microenvironment
